Ortholog: chlorogenate caffeoyltransferase
KEGG ortholog K27987
Symbol: CCT
EC: 2.3.1.324

Functional classification:
* KEGG Orthology (KO) > Not Included in Pathway or Brite > Unclassified: metabolism > Enzymes with EC numbers
* Enzymes > 2. Transferases > 2.3  Acyltransferases > 2.3.1  Transferring groups other than aminoacyl groups > 2.3.1.324  chlorogenate caffeoyltransferase

References:
* Niggeweg R et al. Engineering plants with increased levels of the antioxidant chlorogenic acid. Nat Biotechnol 22:746-54 (2004) doi:10.1038/nbt966
* Moglia A et al. Dual catalytic activity of hydroxycinnamoyl-coenzyme A quinate transferase from tomato allows it to moonlight in the synthesis of both mono- and dicaffeoylquinic acids. Plant Physiol 166:1777-87 (2014) doi:10.1104/pp.114.251371
